Lipg (MGI:MGI:1341803)
Organism: Mus musculus
Type: Gene Ontology causal activity model

Annotated activities:
- Lipg has glycerophospholipase activity [direct assay: PMID 23918928]
- Lipg has glycerophospholipid phospholipase A1 activity [sequence orthology: PMID 10318835]
- Lipg acts causally upstream of or within regulation of lipoprotein metabolic process [mutant phenotype: PMID 17681148]
Other statements:
- Lipg (located in Golgi apparatus) [sequence orthology: PMID 23918928]
- Lipg (located in cell surface) [sequence orthology: PMID 23918928]
- Lipg (located in early endosome) [sequence orthology: PMID 23918928]